Organism: Mus musculus
Source: TRRUST v2
Content: regulatory links found by sentence-based text mining and checked by hand

Activated targets (11):
- Mitf (melanogenesis associated transcription factor): PMID 17083486
- Ren1 (renin 1 structural): PMID 11564732
- Slc20a1 (solute carrier family 20, member 1): PMID 11722845
- Entpd1 (ectonucleoside triphosphate diphosphohydrolase 1): PMID 20178980
- Mif (macrophage migration inhibitory factor (glycosylation-inhibiting factor)): PMID 19747950
- Etv3 (ets variant 3): PMID 14754893
- Hspa5 (heat shock protein family A (Hsp70) member 5): PMID 12871976
- Il10 (interleukin 10): PMID 22140263
- Ptgs2 (prostaglandin-endoperoxide synthase 2): PMID 12695520, 14552705, 15213229, 17143503, 17996688
- Noct (nocturnin): PMID 12370297
- Slc2a3 (solute carrier family 2 (facilitated glucose transporter), member 3): PMID 15054091

Targets reported both ways (1):
- Fos (Fos proto-oncogene, AP-1 transcription factor subunit): PMID 8810350, 1840296, 15466214, 18180320

Targets, direction not stated (19):
- Twist1 (twist basic helix-loop-helix transcription factor 1): PMID 17157810
- Ppargc1a (peroxisome proliferative activated receptor, gamma, coactivator 1 alpha): PMID 25225406
- Penk (preproenkephalin): PMID 8170480
- Etv2 (ets variant 2): PMID 23185546
- Pde3b (phosphodiesterase 3B, cGMP-inhibited): PMID 16702214
- Nfkbiz (nuclear factor of kappa light polypeptide gene enhancer in B cells inhibitor, zeta): PMID 15527973
- Esr1 (estrogen receptor 1 (alpha)): PMID 20023170
- Bcl2 (B cell leukemia/lymphoma 2): PMID 12679364
- Nrf1 (nuclear respiratory factor 1): PMID 20587593
- Prkce (protein kinase C, epsilon): PMID 16783639
- Crtc2 (CREB regulated transcription coactivator 2): PMID 23677932
- Cldn11 (claudin 11): PMID 17226765
- Ldha (lactate dehydrogenase A): PMID 9632793
- Nmnat2 (nicotinamide nucleotide adenylyltransferase 2): PMID 22027994
- Ppm1d (protein phosphatase 1D magnesium-dependent, delta isoform): PMID 19015127
- Cftr (CF transmembrane conductance regulator): PMID 10417323
- Nectin2 (nectin cell adhesion molecule 2): PMID 16250013
- Nf1 (neurofibromin 1): PMID 10435592
- Acsl4 (acyl-CoA synthetase long-chain family member 4): PMID 23376217

Transcription factor: Creb1 (cAMP responsive element binding protein 1)
